Reaction: D-mannonate:NAD+ 6-oxidoreductase
KEGG reaction R02455

[Equation]
D-Mannonate + NAD+ <=> D-Mannuronate + NADH + H+

[Compounds]
- NAD+ (C00003, C21H28N7O14P2)
- NADH (C00004, C21H29N7O14P2)
- H+ (C00080, H)
- D-Mannonate (C00514, C6H12O7)
- D-Mannuronate (C02024, C6H10O7)

[Substrate-product pairs]
- NAD+ / NADH (RC00001)
- D-Mannonate / D-Mannuronate (RC00108)

[Enzymes]
- 1.2.1.35 Transferred to (EC 1.1.1.131)

[Comment]
- NADP+ (see R02456)

[Cross-references]
- RHEA: 10635
